sep00770 in Staphylococcus epidermidis ATCC 12228
Subsystem of Genome-scale metabolic model of Staphylococcus epidermidis ATCC 12228 (BioModels MODEL2012220002), a genome-scale metabolic model of Staphylococcus epidermidis ATCC 12228. It holds 20 reactions and 18 genes.

1. 2-aceto-2-hydroxybutanoate synthase (ACHBS), EC 2.2.1.6
   2-Oxobutanoate + H+ + Pyruvate → (S)-2-Aceto-2-hydroxybutanoate + CO2  (cytosol)
   Genes: (NP_765210.1 and NP_765211.1) or (NP_765211.1 and NP_765699.1)

2. Ketol-acid reductoisomerase (2-Acetolactate) (KARA2), EC 1.1.1.86
   (S)-2-Aceto-2-hydroxybutanoate + H+ + NADPH → (R)-2,3-Dihydroxy-3-methylpentanoate + NADP+  (cytosol)
   Genes: NP_765212.1

3. Dihydroxy-acid dehydratase (2,3-dihydroxy-3-methylpentanoate) (DHAD2), EC 4.2.1.9
   (R)-2,3-Dihydroxy-3-methylpentanoate → (S)-3-Methyl-2-oxopentanoate + H2O  (cytosol)
   Genes: NP_765209.1

4. Isoleucine transaminase (ILETA), EC 2.6.1.42
   2-Oxoglutarate + L-Isoleucine ⇌ (S)-3-Methyl-2-oxopentanoate + L-Glutamate  (cytosol)
   Genes: NP_763873.1

5. Leucine transaminase (LEUTA), EC 2.6.1.42, 2.6.1.6, 2.6.1.67
   2-Oxoglutarate + L-Leucine ⇌ 4-Methyl-2-oxopentanoate + L-Glutamate  (cytosol)
   Genes: NP_763873.1

6. Valine transaminase (VALTA), EC 2.6.1.42, 2.6.1.6
   3-Methyl-2-oxobutanoate + L-Glutamate → 2-Oxoglutarate + L-Valine  (cytosol)
   Genes: NP_763873.1

7. Acetolactate synthase (ACLS), EC 2.2.1.6
   H+ + 2 Pyruvate → (S)-2-Acetolactate + CO2  (cytosol)
   Genes: (NP_765210.1 and NP_765211.1) or (NP_765211.1 and NP_765699.1)

8. KARA1i, EC 1.1.1.86
   (S)-2-Acetolactate + H+ + NADPH → (R)-2,3-Dihydroxy-3-methylbutanoate + NADP+  (cytosol)
   Genes: NP_765212.1

9. Dihydroxy-acid dehydratase (2,3-dihydroxy-3-methylbutanoate) (DHAD1), EC 4.2.1.9
   (R)-2,3-Dihydroxy-3-methylbutanoate → 3-Methyl-2-oxobutanoate + H2O  (cytosol)
   Genes: NP_765209.1

10. 3-methyl-2-oxobutanoate hydroxymethyltransferase (MOHMT), EC 2.1.2.11
   3-Methyl-2-oxobutanoate + H2O + 5,10-Methylenetetrahydrofolate → 2-Dehydropantoate + 5,6,7,8-Tetrahydrofolate  (cytosol)
   Genes: NP_765696.1

11. 2-dehydropantoate 2-reductase (DPR), EC 1.1.1.169
   2-Dehydropantoate + H+ + NADPH → NADP+ + (R)-Pantoate  (cytosol)
   Genes: NP_765564.1 or NP_765697.1

12. Pantothenate synthase (PANTS), EC 6.3.2.1
   Beta-Alanine + ATP + (R)-Pantoate → AMP + H+ + (R)-Pantothenate + Diphosphate  (cytosol)
   Genes: NP_765695.1

13. Pantothenate kinase (PNTK), EC 2.7.1.33
   ATP + (R)-Pantothenate → D-4'-Phosphopantothenate + ADP + H+  (cytosol)
   Genes: NP_764849.1 or NP_765283.1

14. Phosphopantothenate-cysteine ligase (PPNCL2), EC 6.3.2.5
   D-4'-Phosphopantothenate + CTP + L-Cysteine → N-((R)-4-Phosphopantothenoyl)-L-cysteine + CMP + H+ + Diphosphate  (cytosol)
   Genes: NP_764442.1

15. Phosphopantothenoylcysteine decarboxylase (PPCDC), EC 4.1.1.36
   N-((R)-4-Phosphopantothenoyl)-L-cysteine + H+ → CO2 + Pantetheine 4'-phosphate  (cytosol)
   Genes: NP_764442.1

16. Pantetheine-phosphate adenylyltransferase (PTPATi), EC 2.7.7.3
   ATP + H+ + Pantetheine 4'-phosphate → Dephospho-CoA + Diphosphate  (cytosol)
   Genes: NP_764379.1

17. Dephospho-CoA kinase (DPCOAK), EC 2.7.1.24
   ATP + Dephospho-CoA → ADP + CoA + H+  (cytosol)
   Genes: NP_764920.1

18. Ketol-acid reductoisomerase (2,3-dihydroxy-3-methylbutanoate) (KARA1), EC 1.1.1.383, 1.1.1.86
   (R)-2,3-Dihydroxy-3-methylbutanoate + NADP+ → (S)-2-Acetolactate + H+ + NADPH  (cytosol)
   Genes: NP_765212.1

19. Aldehyde dehydrogenase (acetaldehyde, NAD) (ALDD2x), EC 1.2.1.3, 1.2.1.5
   Acetaldehyde + H2O + NAD+ → Acetate + 2 H+ + NADH  (cytosol)
   Genes: NP_765158.1 and NP_765626.1

20. Succinate-semialdehyde dehydrogenase (NADP) (SSALy), EC 1.2.1.16, 1.2.1.79
   H2O + NADP+ + Succinic semialdehyde → 2 H+ + NADPH + Succinate  (cytosol)
   Genes: NP_765275.1